Pathway figure: Integrative Analysis of MicroRNA and mRNA Data Reveals an Orchestrated Function of MicroRNAs in Skeletal Myocyte Differentiation in Response to TNFA or IGF1
Paper: Integrative Analysis of MicroRNA and mRNA Data Reveals an Orchestrated Function of MicroRNAs in Skeletal Myocyte Differentiation in Response to TNF-α or IGF1. Swanhild U. Meyer, et al. PLoS One. 2015;10(8):e0135284. PMC4536022, F2
Candidate Homo sapiens genes, from OCR of the figure and alias matching: CCND2, CCND1, ODC1, CDK6, CDC25A, MKI67, ELF4, WEE1, CHEK1, CREB1, CDK1, CDKN1A, CCNB1, CDC6, PLK1, CCNA2, SLBP, CDT1, MYBL2, TRIM28, MCM4

Caption: Inversely associated targets had a function in certain enriched signal transduction pathway associations by co-citation on sentence level according to Genomatix Pathway System (GePS) analysis. The results of signal transduction pathway association analysis are exemplarily depicted for cyclin A2 (see for a complete list of pathway associations). The red shading intensity increases with the number of miRNAs which target the respective gene.
